NAD(+) biosynthesis in Yersinia pestis bv. Antiqua (strain Angola)

Class: Cofactor biosynthesis

Sub-pathway: deamido-NAD(+) from nicotinate D-ribonucleotide
Step 1 of 1: Probable nicotinate-nucleotide adenylyltransferase, gene nadD (YpAngola_A1845), UniProt A9R6Z3, EC 2.7.7.18
  nicotinate beta-D-ribonucleotide + ATP + H(+) = deamido-NAD(+) + diphosphate [RHEA:22860]
  Function: Catalyzes the reversible adenylation of nicotinate mononucleotide (NaMN) to nicotinic acid adenine dinucleotide (NaAD).
  Evidence for the pathway: by sequence model

Sub-pathway: quinolinate from iminoaspartate
Step 1 of 1: Quinolinate synthase, gene nadA (YpAngola_A1403), UniProt A9R3A9, EC 2.5.1.72
  iminosuccinate + dihydroxyacetone phosphate => quinolinate + phosphate + 2 H2O + H(+) [RHEA:25888]
  Cofactors: [4Fe-4S] cluster
  Location: Cytoplasm
  Evidence for the pathway: by sequence model
